A human disease entry

Genes:
HLA-A (major histocompatibility complex, class I, A)
HLA-B (major histocompatibility complex, class I, B)

Drugs:
Triamcinolone acetonide
Dexamethasone
Dexamethasone sodium phosphate
Hydrocortisone
Hydrocortisone sodium succinate
Prednisolone
Prednisolone sodium phosphate
Prednisone (this disease)
Methylprednisolone
Methylprednisolone sodium succinate
Methylprednisolone acetate
Corticotropin
Cortisone acetate

This disease is Stevens-Johnson syndrome.
KEGG disease H01694
Also called: Toxic epidermal necrolysis; Lyell syndrome
Category: Immune system disease; Skin disease

Stevens Johnson syndrome (SJS) and toxic epidermal necrolysis (TEN) are severe acute mucocutaneous diseases. The early stage of the disease is characterized by red-purple maculopapular eruptions. Then epidermal separation occurs and vesicles and bullae are formed. Inflammatory changes including purulent conjunctivitis, erosion, ulcer and crusts may be observed in the eye, mouth, nose, pharynx, esophagus, trachea, gastrointestinal tract, urinary tract and genital mucosae. Life-threatening bleeding and infections may be observed as a result of these changes. The rates of severe complications or sequelae secondary to SJS and TEN are higher in patients with mucosal and ophthalmic involvement. The SJS and TEN are considered the same disease process, and the distinction is made based on body surface area involvement. The SJS is characterized by less than 10% of the body surface area of epidermal detachment, and TEN by more than 30%. Various etiologic factors have been implicated as causes of SJS-TEN. These include infection, vaccination, drugs, systemic diseases, physical agents, and food. Drugs are the most commonly blamed. It has been reported that SJS-TEN is strongly associated with the specific variants of the human leukocyte antigen HLA-A and HLA-B genes. There is still no consensus on a definite treatment method for SJS-TEN. Systemic steroids and IVIG are used most frequently in medical treatment and treatment options including cyclosporine, plasmapheresis and hemodialysis are required more rarely.

Subgroups:
Hypersensitivity syndrome, carbamazepine-induced

Classification:
Human diseases in ICD-11 classification > 14 Diseases of the skin > Inflammatory dermatoses > Inflammatory erythemas and other reactive inflammatory dermatoses > EB13  Stevens-Johnson syndrome or toxic epidermal necrolysis

Comment:
Two genetic risk variants, HLA-B1502 and HLA-A3101, for Carbamazepine-induced hypersensitivity reactions have been identified.

Cross-references:
ICD-11: EB13
ICD-10: L51.1 L51.2
MeSH: D013262
OMIM: 608579

References:
Cekic S et al. Evaluation of the patients diagnosed with Stevens Johnson syndrome and toxic epidermal necrolysis: a single center experience. Turk Pediatri Ars 51:152-158 (2016) doi:10.5152/TurkPediatriArs.2016.3836
Amstutz U et al. Recommendations for HLA-B*15:02 and HLA-A*31:01 genetic testing to reduce the risk of carbamazepine-induced hypersensitivity reactions. Epilepsia 55:496-506 (2014) doi:10.1111/epi.12564
